MNXR199755: reaction in the MetaNetX namespace

Reaction: diphosphate (MNXM11) + 3-methyl-2-hydroxybutanoyl-[PCP1 domain within HctF NRPS] (MNXM1562623) + NADP(+) (MNXM5) + AMP (MNXM728294) = a holo PCP1 domain within [HctF NRPS] (MNXM1562907) + H(+) (MNXM1) + ATP (MNXM3) + 3-methyl-2-oxobutanoate (MNXM732866) + NADPH (MNXM738702)
Mass and charge balanced.
Compounds:
- diphosphate (MNXM11; chebi:33019), HO7P2, charge -3, SMILES [H]OP(=O)([O-])OP(=O)([O-])[O-]
- 3-methyl-2-hydroxybutanoyl-[PCP1 domain within HctF NRPS] (MNXM1562623; metacycM:3-Me-2-OH-butanoyl-HctF-PCP1-Domain), C19H33N3O10PS*2, charge -1, SMILES [*]N[C@@H](COP(=O)([O-])OCC(C)(C)[C@@H](O)C(=O)NCCC(=O)NCCSC(=O)C(O)C(C)C)C([*])=O
- NADP(+) (MNXM5; chebi:58349), C21H25N7O17P3, charge -3, SMILES NC(=O)C1=CC=C[N+]([C@@H]2O[C@H](COP(=O)([O-])OP(=O)([O-])OC[C@H]3O[C@@H](N4C=NC5=C4N=CN=C5N)[C@H](OP(=O)([O-])[O-])[C@@H]3O)[C@@H](O)[C@H]2O)=C1
- AMP (MNXM728294; chebi:456215), C10H12N5O7P, charge -2, SMILES NC1=NC=NC2=C1N=CN2[C@@H]1O[C@H](COP(=O)([O-])[O-])[C@@H](O)[C@H]1O
- a holo PCP1 domain within [HctF NRPS] (MNXM1562907; metacycM:HctF-PCP1-Domain), C14H25N3O8PS*2, charge -1, SMILES [*]N[C@@H](COP(=O)([O-])OCC(C)(C)[C@@H](O)C(=O)NCCC(=O)NCCS)C([*])=O
- H(+) (MNXM1; mnx:PROTON), H, charge 1, SMILES [H+]
- ATP (MNXM3; chebi:30616), C10H12N5O13P3, charge -4, SMILES NC1=NC=NC2=C1N=CN2[C@@H]1O[C@H](COP(=O)([O-])OP(=O)([O-])OP(=O)([O-])[O-])[C@@H](O)[C@H]1O
- 3-methyl-2-oxobutanoate (MNXM732866; chebi:11851), C5H7O3, charge -1, SMILES CC(C)C(=O)C(=O)[O-]
- NADPH (MNXM738702; chebi:57783), C21H26N7O17P3, charge -4, SMILES NC(=O)C1=CN([C@@H]2O[C@H](COP(=O)([O-])OP(=O)([O-])OC[C@H]3O[C@@H](N4C=NC5=C4N=CN=C5N)[C@H](OP(=O)([O-])[O-])[C@@H]3O)[C@@H](O)[C@H]2O)C=CC1

The same reaction in each source database:
- MetaCyc RXN-23063: 3-methyl-2-oxobutanoate + a holo PCP1 domain within [HctF NRPS] + ATP + NADPH + H+ => 3-methyl-2-hydroxybutanoyl-[PCP1 domain within HctF NRPS] + AMP + diphosphate + NADP+
